MNXR157342: Fatty Acid Beta Oxidation (C14:3->C12:3), Mitochondrial

Reaction: NADH + acetyl-CoA + FADH2 + 3 H(+) + 3,6,9-Dodecatrienoyl Coenzyme A = FAD + CoA + 5,8,11-Tetradecatrienoyl Coenzyme A + NAD(+) + H2O
Mass and charge balanced.

The same reaction in each source database:
- BiGG FAOXC143C123m (Fatty Acid Beta Oxidation (C14:3->C12:3), Mitochondrial): Acetyl-CoA + Flavin adenine dinucleotide reduced + H+ + Nicotinamide adenine dinucleotide - reduced + 3,6,9-Dodecatrienoyl Coenzyme A = Coenzyme A + Flavin adenine dinucleotide oxidized + H2O H2O + Nicotinamide adenine dinucleotide + 5,8,11-Tetradecatrienoyl Coenzyme A
